Dipeptidyl peptidase 1 (gene CTSC, UniProt P53634, HMDBP08180, locus 11q14.2); also called Cathepsin C, Cathepsin J, DPP-I, DPPI, Dipeptidyl peptidase 1 exclusion domain chain, Dipeptidyl peptidase 1 heavy chain, Dipeptidyl peptidase 1 light chain, Dipeptidyl peptidase I, Dipeptidyl peptidase I exclusion domain chain, Dipeptidyl peptidase I heavy chain, Dipeptidyl peptidase I light chain, Dipeptidyl transferase, SubName: Putative uncharacterized protein CTSC

Organism: Homo sapiens
EC: 3.4.14.1
Location: Cytoplasmic; Lysosome
General function: Involved in cysteine-type endopeptidase activity
Specific function: Thiol protease. Has dipeptidylpeptidase activity. Active against a broad range of dipeptide substrates composed of both polar and hydrophobic amino acids. Proline cannot occupy the P1 position and arginine cannot occupy the P2 position of the substrate. Can act as both an exopeptidase and endopeptidase. Activates serine proteases such as elastase, cathepsin G and granzymes A and B. Can also activate neuraminidase and factor XIII
Domains: Peptidase_C1 (PF00112), CathepsinC_exc (PF08773)

Associated metabolites
Chloride ion

Gene Ontology
Function: hydrolase activity; peptidase activity; peptidase activity, acting on l-amino acid peptides; cysteine-type peptidase activity; endopeptidase activity; cysteine-type endopeptidase activity; catalytic activity
Process: proteolysis; protein metabolic process; macromolecule metabolic process; metabolic process

References
PMID 19159218, PMID 14702039, PMID 15489334, PMID 17974005, PMID 16554811, PMID 7649281, PMID 9092576, PMID 11180601, PMID 12809647, PMID 9507095, PMID 7665576, PMID 11015218, PMID 1586157, PMID 11726493, PMID 10581027, PMID 10662807, PMID 10662808, PMID 11106356, PMID 11180012, PMID 11886537, PMID 11158173, PMID 12112662, PMID 14974080, PMID 15108292, PMID 15991336